Pathway: gluconeogenesis
Organism: Phytoplasma australiense

Class: Carbohydrate biosynthesis

Member: Triosephosphate isomerase, gene tpiA (PA0514), UniProt B1VA75, EC 5.3.1.1
  D-glyceraldehyde 3-phosphate = dihydroxyacetone phosphate [RHEA:18585]
  Location: Cytoplasm
  Function: Involved in the gluconeogenesis. Catalyzes stereospecifically the conversion of dihydroxyacetone phosphate (DHAP) to D-glyceraldehyde-3-phosphate (G3P).
  Evidence for the pathway: by sequence model
